MNXR206925: reaction in the MetaNetX namespace

Reaction: Sorivudine (MNXM82499) [side 1] = Sorivudine (MNXM82499) [side 2]
Mass and charge balanced. Transport between compartments.
Compounds:
- Sorivudine (MNXM82499; chebi:32152), C11H13BrN2O6, charge 0, SMILES O=C1NC(=O)N([C@@H]2O[C@H](CO)[C@@H](O)[C@@H]2O)C=C1/C=C/Br

The same reaction in each source database:
- VMH SRVtex: Sorivudine [extracellular] => Sorivudine [periplasm]
